CES1 (Homo sapiens): relations recorded in HumanCyc
These relations were computed from reaction records, so a cited paper may support only one of the underlying steps.

CES1 catalyses a step that precedes the step catalysed by ACSBG1 [PMID 9490062]; ACSBG2 [PMID 9490062]; ACSL1 [PMID 9490062, 10548543]; ADH7 [PMID 9982, 270680, 427099, 1755855, 1985938, 4504607 and 7 more]; HSD17B6 [PMID 9490062]; RBP4 [PMID 2444024, 9490062]; RDH16 [PMID 9490062, 9677409]; SDR16C5 [PMID 9490062, 18926804]; SLC27A2 [PMID 9490062, 10198260]; SULT1C3 [PMID 11015575]; SULT1E1 [PMID 11015575].
CES1 controls consumption of (-)-methyl jasmonate; Benzyl-6-hydroxy-2-cyclohexene-on-oyl; all-trans-retinyl palmitate [PMID 9490062]; carboxylic ester [PMID 11015575]; methyl (indol-3-yl)acetate; methyl salicylate.
CES1 controls production of alcohol [PMID 7980644, 9169443, 11015575, 24141856, 26076923]; benzyl alcohol; carboxylic acid anion [PMID 11015575]; hexadecanoate [PMID 9490062]; indole-3-acetate; jasmonate(1-); methanol [PMID 7980644, 9169443, 12725862]; retinol [PMID 9490062]; salicyl alcohol; salicylate [PMID 5013373, 7206363, 9144407, 16837570, 16858120, 16943252 and 2 more].